A KEGG ortholog group

Functional classification
  KEGG Orthology (KO) > Brite Hierarchies > Protein families: metabolism > Peptidases and inhibitors
  Enzymes > 3. Hydrolases > 3.4  Acting on peptide bonds (peptidases) > 3.4.24  Metalloendopeptidases > 3.4.24.20  this ortholog
  Peptidases and inhibitors > Metallo peptidases > Family M35: deuterolysin family

The ortholog described above: peptidyl-Lys metalloendopeptidase
KEGG ortholog K08646
Symbol: MEP
EC: 3.4.24.20

References
  Saito T et al. PCR cloning and heterologous expression of cDNA encoding a peptidyl-Lys metalloendopeptidase precursor of Grifola frondosa. J Gen Appl Microbiol 48:287-92 (2002) PMID:12501439
